Pathway figure: N-glycans in colorectal cancer progression: potential biomarkers and therapeutic applications
Paper: The role of N-glycans in colorectal cancer progression: potential biomarkers and therapeutic applications. Julio Cesar Madureira de Freitas Junior, et al. Oncotarget. 2016 Apr 12;7(15):19395-19413. PMC4991391, F1
Text mining of the figure suggests these Homo sapiens genes: EGFR, APC, KRAS, CTNNB1, BRAF, SMAD4, BCL2, BAX, AKT1, SMAD3, SMAD2, CCND1, MTOR
Text mining of the figure suggests these Mus musculus genes: Egfr, Apc, Kras, Ctnnb1, Braf, Smad4, Bcl2, Bax, Akt1, Smad3, Smad2, Ccnd1, Mtor

Caption: Colorectal cancer progression is a multistep process during which several phenotypic changes occur, leading to enhanced proliferative abilities, the activation of survival signaling, the loss of differentiation status, resistance to death, and the acquisition of invasive and migratory abilities. Mutated APC is unable (red signal) to inhibit the accumulation of cytoplasmic β-catenin; consequently, it translocates to the nucleus where it promotes the activation of transcription factors from the TCF/LEF family, leading to proliferation via enhancing cyclin D1 levels. Alternatively, the same pathway can become constitutively active when β-catenin is mutated (green signal). The expression of a constitutively active KRAS mutant triggers (green signal) downstream pro-proliferative signaling (BRAF/MEK/ERK) and pro-survival signaling (PI3K/AKT1/MTOR). This signaling can also be triggered by mutations in BRAF and PI3K (green signals). Mutations in SMAD4 or TGF-β (red signals) disrupt the TGF-β-induced formation of the SMAD2/3/4 complex, which contributes to the loss of differentiation. The mutated p53 protein is unable (red signal) to enhance the levels of the pro-apoptotic BAX protein, preventing cytochrome-c release from the mitochondria. This mutated form is also unable (red signal) to inhibit the anti-apoptotic BCL2 protein, leading to a death resistance phenotype.
